Iclaprim
KEGG drug group DG00596

Class
  Antibacterial
  DG01581  Trimethoprim antibacterial

Members
  D08337  Iclaprim (USAN/INN)
  D08563  Iclaprim mesylate (USAN)

Comment
  ATC code: J01EA03
